EC 2.8.2.22: aryl-sulfate sulfotransferase

Reaction catalysed:
- an aryl sulfate + a phenol = an aryl sulfate + a phenol
Other names: arylsulfate sulfotransferase
Comments:
- Hydroxy groups of tyrosine residues in peptides such as angiotensin can act as acceptors.
- Does not act on 3'-phosphoadenylyl sulfate or adenosine 3',5'-bisphosphate.
Class: Transferases (EC 2.-.-.-) > Transferring sulfur-containing groups (EC 2.8.-.-) > Sulfotransferases (EC 2.8.2.-)
Rhea reactions: an aryl sulfate + a phenol = an aryl sulfate + a phenol (RHEA:51072)

Swiss-Prot proteins (9 in 8 organisms):
- Dehalobacterium formicoaceticum: assT (P0DY91)
- Desulfitobacterium dehalogenans (strain ATCC 51507 / DSM 9161 / JW/IU-DC1): assT (I4AC25)
- Desulfitobacterium hafniense (Desulfitobacterium frappieri): assT (A0A0W1JK39)
- Desulfitobacterium hafniense (strain DSM 10664 / DCB-2): astA (B8FRJ0), astB (B8FZF6)
- Desulfosporosinus orientis (strain ATCC 19365 / DSM 765 / NCIMB 8382 / VKM B-1628 / Singapore I) (Desulfotomaculum orientis): assT (G7W8N6)
- Escherichia coli O6:H1 (strain CFT073 / ATCC 700928 / UPEC): assT (Q8FDI4)
- Hungatella effluvii: assT (A0A2V3YHY1)
- Lelliottia amnigena (Enterobacter amnigenus): astA (Q9XDP2)
